IRF3: pathway-derived functional interactions
Reactome functional interaction network. Organism: Homo sapiens.

- IRF3 acts on [catalysis, inhibition, same complex, shared input] TBK1.
- IRF3 acts on [catalysis, shared input] RPS27A, UBA52, UBB, UBC.
- IRF3 acts on [expression control] AGPAT1, AJUBA, AKAP8L, ANKHD1, ANP32E, ARID4A, BAZ2A, CBX5, DNM2, FANK1, G3BP1, GPR108, HSPA5, ILF2, KHSRP, MBIP, MGME1, NAIF1, PABPN1, PMF1, RFX1, RNF5, SARNP, SHC1, SNX5, SP1, SP2, STRN3, TOP2A, TRIM48, ZNF595, ZNF687, ZNF718, ZNF77, ZNFX1.
- IRF3 acts on and is acted on by [activation, catalysis, same complex, shared input] STING1.
- IRF3 inhibits (-) [inhibition, same complex, shared input] EP300, PIN1.
- IRF3 is acted on by [activation] DDX41, IFI16, MRE11, PRKDC, XRCC5, XRCC6.
- IRF3 is acted on by [catalysis, same complex, same reaction, shared input] ISG15.
- IRF3 is acted on by [catalysis, shared input] ARIH1, HERC5, UBE2L6.
- IRF3 is acted on by [expression control] ELK4, SRF.
- IRF3 is functionally linked, without direction, to [same complex, same reaction] ACTB.
- IRF3 is functionally linked, without direction, to [same complex, shared input] ARID1A, ATF2, CD14, CREBBP, CTNNB1, GTF2A1, GTF2B, GTF3A, HSP90AA1, HSP90AB1, IFIH1, IKBKE, IRF7, JUN, KAT2B, LY96, MAVS, NR3C1, POLR2, RELA, RIGI, RNF135, SMARCC2, TANK, TICAM1, TICAM2, TLR3, TLR4, TRAF3, TRIM25, TRIM4.
- IRF3 is functionally linked, without direction, to [same complex] NCOA3.
- IRF3 is inhibited by (-) [inhibition, same complex, same reaction, shared input] DTX4, NLRP4.
- IRF3 is inhibited by (-) [inhibition, same complex, shared input] TOMM70, ZBP1.
- IRF3 is inhibited by (-) [inhibition] AAAS, KPNA2, NDC1, NLRC3, NUP107, NUP133, NUP153, NUP155, NUP160, NUP188, NUP205, NUP210, NUP214, NUP35, NUP37, NUP42, NUP43, NUP50, NUP54, NUP58, NUP62, NUP85, NUP88, NUP93, NUP98, POM121, POM121C, PTPN11, RAE1, RANBP2, SEC13, SEH1L, TPR, TREX1.